Estrogen receptors genomic pathway
Estrogens, phytoestrogens and colorectal neoproliferative lesions. Michele Barone, et al. Genes Nutr. 2008 Apr;3(1):7-13. PMC2311500, Fig. 1

Estrogen receptors genomic pathway. Estrogens (E2) enter the cell by diffusion and bind to specific receptor proteins (ERs). Upon estrogen binding, ERs either bind effectively to DNA elements of their target genes or activate other genes through the interaction with AP-1 site. In both cases, ERs activate transcription, protein synthesis and finally several biological effects. ERE estrogen response element, AP-1 activator protein 1
